Cytosol;Nucleoli
Organism: Homo sapiens
Source: HPA subcellular, additional location

Members (54):
1. ABCA12, ARPP19, ATP8B2, ATXN1, BMI1, CCDC175, CCDC24, CHP2, CLDND1, COX10, CRAMP1, DDX53, DTL, ELAVL1, ELOA2, FAM171B, FANCD2, FYTTD1, GADD45B, GCKR, GCLC, GLE1, GORAB, GPR37, GPR65, KAT6A, KRT74, LRP1, LRRC75A, MED21, MNX1, NOP9, NUP188, PBDC1, PGAM2, POLE3, POMT2, PRIMA1, PYCARD, RPP25L, RXRB, SAMD15, SNX29, SPDEF, SRSF5, TGDS, TSPYL6, WASHC2A, WASHC2C, YAP1
2. ZBTB14, ZMYM4, ZNF641, ZNF793